Repurposing new drug candidates and identifying crucial molecules underlying PCOS Pathogenesis Based On Bioinformatics Analysis
Repurposing new drug candidates and identifying crucial molecules underlying PCOS Pathogenesis Based On Bioinformatics Analysis. Zeinab Dehghan, et al. Daru. 2021 Dec;29(2):353-366. PMC8416576, F5

The figure shows the interactions between Rosiglitazone and PCOS subnetwork No.3. The ellipses indicate PCOS-related proteins, the octagons show the drugs, and the Squares depict the pathways. The figure highlights the shared proteins in blue and the shared pathways in violet. The pathway protein interactions are shown by six color edges (including 1-red for Pyruvate metabolism, 2-yellow for Biosynthesis of amino acids, 3-violet for TCA cycle, 4-blue for carbon metabolism, 5-pink for metabolic pathways, and 6-orange for Glyoxylate and dicarboxylate metabolism). The yellow nodes and black edges indicate interactions among PCOS-related proteins in subnetwork No.3 that are not shared with the drugs-related proteins

Candidate Homo sapiens genes, from OCR of the figure and alias matching: TALDO1, MDH1, MDH2, PKM, VDAC1, BCL2L1, ACO2, ANXA5, HSPD1, HSPB1, HSPA5, EEF1A1, CCT8, GANAB, PSMC6, HYOU1, PSMC3
Candidate Mus musculus genes, from OCR of the figure and alias matching: Taldo1, Mdh1, Mdh2, Pkm, Vdac1, Bcl2l1, Aco2, Anxa5, Hspd1, Hspb1, Hspa5, Eef1a1, Cct8, Ganab, Psmc6, Hyou1, Psmc3
